O-Antigen nucleotide sugar biosynthesis in Corynebacterium striatum
Subsystem of iCstr1054FB23 (BioModels MODEL2304270001), a genome-scale metabolic model of Corynebacterium striatum. It holds 6 reactions and 7 genes.

reaction | equation | compartment | EC | gene rule | PMID
GALUi: UTP-glucose-1-phosphate uridylyltransferase (irreversible) | D-Glucose 1-phosphate + H+ + UTP -> Diphosphate + UDPglucose | default | 2.7.7.64, 2.7.7.9 | I6I11_00150 | -
UDPG4E: UDPglucose 4-epimerase | UDPglucose <-> UDPgalactose | default | 5.1.3.2 | I6I11_03700 | -
MAN1PT: Mannose 1 phosphate guanylyltransferase | GTP + H+ + D-Mannose 1-phosphate -> GDP-D-mannose + Diphosphate | default | 2.7.7.13 | I6I11_12920 | -
PMANM: Phosphomannomutase | D-Mannose 1-phosphate <-> D-Mannose 6-phosphate | default | 5.4.2.8 | I6I11_12940 or I6I11_05160 | -
MAN6PI: Mannose-6-phosphate isomerase | D-Mannose 6-phosphate <-> D-Fructose 6-phosphate | default | 5.3.1.8 | I6I11_12980 | -
UAG2EMA: UDP-N-acetyl-D-glucosamine 2-epimerase (Hydrolysis) | H2O + UDP-N-acetyl-D-glucosamine <-> N-Acetyl-D-mannosamine + H+ + UDP | default | 3.2.1.183, 5.1.3.14, 5.1.3.7 | I6I11_05305 | -

Genes: I6I11_00150, I6I11_12920, I6I11_12980, I6I11_12940, I6I11_05160, I6I11_05305, I6I11_03700